Organism: Homo sapiens
Source: CollecTRI2
Regulator class: candidate transcription cofactor
Content: signed links from curated resources and from text mining of abstracts (ExTRI2); counts in brackets are statements of an increase or a decrease

Activated targets (17):
- ALPP (alkaline phosphatase, placental): ExTRI2; PMID 31982773
- BGLAP (bone gamma-carboxyglutamate protein): ExTRI2; PMID 31982773
- CX3CL1 (C-X3-C motif chemokine ligand 1): ExTRI2; PMID 34460437
- CYP2A13 (cytochrome P450 family 2 subfamily A member 13): ExTRI2; PMID 37797722
- FOXM1 (forkhead box M1): ExTRI2; PMID 35088238
- NHERF4 (NHERF family PDZ scaffold protein 4): ExTRI2; PMID 26756164
- PER1 (period circadian regulator 1): ExTRI2 (6 up, 2 down); PMID 19605937, 29879092, 10521578, 10518585, 10966452, 17994337
- PIEZO1 (piezo type mechanosensitive ion channel component 1 (Er blood group)): ExTRI2; PMID 31344120
- PROK2 (prokineticin 2): ExTRI2; PMID 15762991
- PTK2 (protein tyrosine kinase 2): ExTRI2; PMID 29074139
- RUNX2 (RUNX family transcription factor 2): ExTRI2; PMID 31982773
- SPP1 (secreted phosphoprotein 1): ExTRI2; PMID 31982773
- STAR (steroidogenic acute regulatory protein): ExTRI2 (2 up, 0 down); PMID 19246533
- TMEM176B (transmembrane protein 176B): ExTRI2 (2 up, 0 down); PMID 29466738
- TP53 (tumor protein p53): ExTRI2 (2 up, 0 down); PMID 29879092, 34183418
- TRPV1 (transient receptor potential cation channel subfamily V member 1): ExTRI2; PMID 31344120
- TRPV4 (transient receptor potential cation channel subfamily V member 4): ExTRI2; PMID 31344120

Repressed targets (27):
- MMP3 (matrix metallopeptidase 3): ExTRI2; PMID 20042581
- AANAT (aralkylamine N-acetyltransferase): ExTRI2; PMID 30328353, 15994025
- IL1B (interleukin 1 beta): ExTRI2; PMID 20042581
- CIART (circadian associated repressor of transcription): ExTRI2; PMID 34584158
- PAX7 (paired box 7): ExTRI2 (0 up, 2 down); PMID 36636367
- CRY1 (cryptochrome circadian regulator 1): ExTRI2 (2 up, 2 down); PMID 10521578, 17660446, 29879092, 26903624
- CCND1 (cyclin D1): ExTRI2 (2 up, 1 down); PMID 29466738, 29879092
- CLOCK (clock circadian regulator): ExTRI2 (0 up, 7 down); PMID 31982773, 29879092, 16628007, 33662354, 37951306, 23824961, 10531061, 36993226 and 2 more
- HIF1A (hypoxia inducible factor 1 subunit alpha): ExTRI2; PMID 32683313
- PPARD (peroxisome proliferator activated receptor delta): ExTRI2 (0 up, 2 down); PMID 32683313, 28683290
- NR1D2 (nuclear receptor subfamily 1 group D member 2): ExTRI2; PMID 32339698, 17144790
- TLK2 (tousled like kinase 2): ExTRI2; PMID 30655559
- MYC (MYC proto-oncogene, bHLH transcription factor): ExTRI2 (0 up, 3 down); PMID 27840026, 29879092, 32246902, 38093312
- IL6 (interleukin 6): ExTRI2; PMID 20042581
- EP300 (EP300 lysine acetyltransferase): ExTRI2 (1 up, 1 down); PMID 31982773
- BMAL1 (basic helix-loop-helix ARNT like 1): ExTRI2 (2 up, 6 down); PMID 19246533, 31982773, 29879092, 16628007, 14645221, 11798163, 18430226, 23824961 and 2 more
- HSD3B1 (hydroxy-delta-5-steroid dehydrogenase, 3 beta- and steroid delta-isomerase 1): ExTRI2 (0 up, 2 down); PMID 29874863
- CTNNB1 (catenin beta 1): ExTRI2; PMID 29879092
- TNF (tumor necrosis factor): ExTRI2 (1 up, 1 down); PMID 20042581
- HSD3B2 (hydroxy-delta-5-steroid dehydrogenase, 3 beta- and steroid delta-isomerase 2): ExTRI2; PMID 29874863
- MMP2 (matrix metallopeptidase 2): ExTRI2; PMID 29879092
- COP1 (COP1 E3 ubiquitin ligase): ExTRI2; PMID 20624951
- NPAS2 (neuronal PAS domain protein 2): ExTRI2; PMID 14645221
- CYP21A2 (cytochrome P450 family 21 subfamily A member 2): ExTRI2; PMID 19211562
- PER2 (period circadian regulator 2): ExTRI2 (3 up, 5 down); PMID 17660446, 29879092, 10518585, 36226040, 34584158, 24278295, 26930624, 34954114 and 3 more
- EPO (erythropoietin): ExTRI2; PMID 34332958
- TP73 (tumor protein p73): ExTRI2; PMID 23149912

Targets with no sign in the literature, given a positive sign by the database's default rules (14):
- NR1D1 (nuclear receptor subfamily 1 group D member 1): ExTRI2; PMID 32339698, 17144790
- ATP7B (ATPase copper transporting beta): ExTRI2; PMID 38092388
- FGFR1 (fibroblast growth factor receptor 1): ExTRI2; PMID 24981772
- BHLHE40 (basic helix-loop-helix family member e40): ExTRI2; PMID 25820768
- VEGFB (vascular endothelial growth factor B): ExTRI2; PMID 25820768
- SLC31A1 (solute carrier family 31 member 1): ExTRI2; PMID 38092388
- ASCL1 (achaete-scute family bHLH transcription factor 1): ExTRI2; PMID 28181538
- UQCRB (ubiquinol-cytochrome c reductase binding protein): ExTRI2; PMID 32884074
- NDUFS6 (NADH:ubiquinone oxidoreductase subunit S6): ExTRI2; PMID 32884074
- CASP3 (caspase 3): ExTRI2; PMID 38092388
- DBP (D-box binding PAR bZIP transcription factor): ExTRI2; PMID 32339698, 17144790
- CREB1 (cAMP responsive element binding protein 1): ExTRI2; PMID 20852621
- SERPINE1 (serpin family E member 1): ExTRI2; PMID 19628967
- TEF (TEF transcription factor, PAR bZIP family member): ExTRI2; PMID 32339698

Regulator: CRY2 (cryptochrome circadian regulator 2)
